ZFYVE16: pathway-derived functional interactions
Reactome functional interaction network. Organism: Homo sapiens.

- ZFYVE16 is functionally linked, without direction, to [same complex, shared input] ACVR2A, ACVR2B, BMP2, BMP4, BMPR1A, BMPR1B, BMPR2, HJV, PPP1CA, PPP1R15A, RGMA, RGMB, SMAD1, SMAD5, SMAD9.
- ZFYVE16 is functionally linked, without direction, to [same complex] SMAD4, TGFBR1, TGFBR2.
- ZFYVE16 is functionally linked, without direction, to [shared input] SMAD2.